A KEGG ortholog group

Functional classification
* KEGG Orthology (KO) > Brite Hierarchies > Protein families: signaling and cellular processes > Transporters
* Transporters > Major facilitator superfamily (MFS) > Organic acid transporters > Aromatic acid:H+ symporter (AAHS) family

This ortholog is MFS transporter, AAHS family, multidrug transporter.
KEGG ortholog K26745
Symbol: ydiM_N

Genes in model organisms
* Escherichia coli K-12 MG1655: ydiM, ydiN
* Bacillus subtilis subsp. subtilis 168: yfkL

Cross-references
* COG: COG0477
* TC: 2.A.1.15.12 2.A.1.15.13

References
* Wang C et al. Dynamic interplay of multidrug transporters with TolC for isoprenol tolerance in Escherichia coli. Sci Rep 5:16505 (2015) PMID:26563610
